Candidate Homo sapiens genes, from OCR of the figure and alias matching: SMS, TBX4, SEPHS1, PDSS1, HM13, AN, MUC2, CSRP3, MARCKSL1, SMR3B, PRAG1

Caption: Metabolic pathway diagram of mannitol-producing strains and schematic diagram of strain construction process. (A) Schematic metabolic network of the engineered mannitol biosynthetic pathway in PCC 7942. Black lines represent reactions catalyzed by endogenous Synechococcus enzymes; whereas, the metabolic pathways marked in red are newly introduced pathway. Abbreviations: CBB cycle, Calvin-Benson-Bassham cycle; F-1,6-P, fructose-1,6-bisphosphate; F-6-P, fructose-6-phosphate; UDP-Glc, UDP-glucose; G-6-P, glucose-6-phosphate; G-1-P, glucose-1-phosphate; Sps, sucrose-phosphate synthase; Spp, sucrose-6-phosphatase; Mtld, mannitol-1-phosphate dehydrogenase; M1Pase, mannitol-1-phosphatase. The two-step conversion process initiated with the catalysis of mannitol-1-phosphate dehydrogenase (Mtld) converting fructose-6-phosphate (F6P) into mannitol-1-phosphate (M1P), followed by the hydrolysis of M1P into mannitol by mannitol-1-phosphatase (M1Pase). (B) The attempts to construct mannitol-producing strains. See Results Section for descriptions of specific strategies
Paper: Inducible Mtld expression facilitated the introduction of the mannitol synthesis pathway in Synechococcus elongatus PCC 7942. Jiahui Sun, et al. Front Bioeng Biotechnol. 2025;13(NA). PMC11968706, F1
Pathway figure: Metabolic pathway diagram of mannitol-producing strains and schematic diagram of strain construction process
